efnb1 (ZFIN:ZDB-GENE-010618-2)
GO-CAM causal activity model. Organism: Danio rerio.

Annotated activities:
- efnb1 acts causally upstream of or within optic vesicle morphogenesis [genetic interaction: PMID 24026122]
- efnb1 acts causally upstream of or within embryonic liver development [mutant phenotype: PMID 27825440]